Grzegorzewski2022 - PBPK model of dextromethorphan (BioModels MODEL2301090002) (part 1 of 2)

Publication: PMID 36353484

Physiologically based pharmacokinetic (PBPK) modeling of the role of CYP2D6 polymorphism for metabolic phenotyping with dextromethorphan
Publication: Physiologically based pharmacokinetic (PBPK) modeling of the role of CYP2D6 polymorphism for metabolic phenotyping with dextromethorphan. | Grzegorzewski Jan, Brandhorst J, Matthias König | Frontiers in pharmacology 2022 , Volume 13 , pages: 1029073 , PubMed ID: 36353484 | Institute for Theoretical Biology, Institute of Biology, Humboldt University, Berlin, Germany. | The cytochrome P450 2D6 (CYP2D6) is a key xenobiotic-metabolizing enzyme involved in the clearance of many drugs. Genetic polymorphisms in CYP2D6 contribute to the large inter-individual variability in drug metabolism and could affect metabolic phenotyping of CYP2D6 probe substances such as dextromethorphan (DXM). To study this question, we (i) established an extensive pharmacokinetics dataset for DXM; and (ii) developed and validated a physiologically based pharmacokinetic (PBPK) model of DXM and its metabolites dextrorphan (DXO) and dextrorphan O-glucuronide (DXO-Glu) based on the data. Drug-gene interactions (DGI) were introduced by accounting for changes in CYP2D6 enzyme kinetics depending on activity score (AS), which in combination with AS for individual polymorphisms allowed us to model CYP2D6 gene variants. Variability in CYP3A4 and CYP2D6 activity was modeled based on in vitro data from human liver microsomes. Model predictions are in very good agreement with pharmacokinetics data for CYP2D6 polymorphisms, CYP2D6 activity as described by the AS system, and CYP2D6 metabolic phenotypes (UM, EM, IM, PM). The model was applied to investigate the genotype-phenotype association and the role of CYP2D6 polymorphisms for metabolic phenotyping using the urinary cumulative metabolic ratio (UCMR), DXM/(DXO + DXO-Glu). The effect of parameters on UCMR was studied via sensitivity analysis. Model predictions indicate very good robustness against the intervention protocol (i.e. application form, dosing amount, dissolution rate, and sampling time) and good robustness against physiological variation. The model is capable of estimating the UCMR dispersion within and across populations depending on activity scores. Moreover, the distribution of UCMR and the risk of genotype-phenotype mismatch could be estimated for populations with known CYP2D6 genotype frequencies. The model can be applied for individual prediction of UCMR and metabolic phenotype based on CYP2D6 genotype. Both, model and database are freely available for reuse.

Compartments: rest of body (size 1) FMA:62955, NCIT:C14250; gut (size 1) FMA:45615, BTO:0000545; stomach (size 1) FMA:7148, NCIT:C12391; kidney (size 1) FMA:7203, BTO:0000671; liver (size 1) FMA:7197, BTO:0000759; lung (size 1) FMA:7195, BTO:0000763; spleen (size 1) FMA:7196, NCIT:C12432; pancreas (size 1) FMA:7198, NCIT:C12393; venous blood (size 1) BTO:0000131, NCIT:C13356; arterial blood (size 1) BTO:0000131, NCIT:C13356; urine (size 1) FMA:12274, NCIT:C13283; feces (size 1) FMA:64183, NCIT:C13234; portal plasma (size 1) BTO:0000131, NCIT:C13356; hepatic venous plasma (size 1) BTO:0000131, NCIT:C13356; rest venous plasma (size 1) BTO:0000131, NCIT:C13356; kidney venous plasma (size 1) BTO:0000131, NCIT:C13356; forearm (size 1) NCIT:C32628, FMA:9663; forearm venous plasma (size 1) BTO:0000131, NCIT:C13356; gu tissue (size 1) FMA:45732, NCIT:C74601; gu plasma (size 1) NCIT:C13356, BTO:0000131; ki tissue (size 1) FMA:45732, NCIT:C74601; ki plasma (size 1) NCIT:C13356, BTO:0000131; li tissue (size 1) FMA:45732, NCIT:C74601; li plasma (size 1) NCIT:C13356, BTO:0000131; lu tissue (size 1) FMA:45732, NCIT:C74601; lu plasma (size 1) NCIT:C13356, BTO:0000131; pa tissue (size 1) FMA:45732, NCIT:C74601; pa plasma (size 1) NCIT:C13356, BTO:0000131; sp tissue (size 1) FMA:45732, NCIT:C74601; sp plasma (size 1) NCIT:C13356, BTO:0000131; re tissue (size 1) FMA:45732, NCIT:C74601; re plasma (size 1) NCIT:C13356, BTO:0000131; fo tissue (size 1) FMA:45732, NCIT:C74601; fo plasma (size 1) NCIT:C13356, BTO:0000131; gut lumen (size 1) ; plasma membrane (size nan) NCIT:C13735, FMA:63841; plasma membrane (size nan) NCIT:C13735, FMA:63841; plasma membrane (size nan) NCIT:C13735, FMA:63841

Species
- dextromethorphan (gut) [gu plasma]: symbol Cgu_plasma_dxm; initial 0; CHEBI:4470; NCIT:C62022
- dextromethorphan (kidney) [ki plasma]: symbol Cki_plasma_dxm; initial 0; CHEBI:4470; NCIT:C62022
- dextromethorphan (liver) [li plasma]: symbol Cli_plasma_dxm; initial 0; CHEBI:4470; NCIT:C62022
- dextromethorphan (lung) [lu plasma]: symbol Clu_plasma_dxm; initial 0; CHEBI:4470; NCIT:C62022
- dextromethorphan (pancreas) [pa plasma]: symbol Cpa_plasma_dxm; initial 0; CHEBI:4470; NCIT:C62022
- dextromethorphan (spleen) [sp plasma]: symbol Csp_plasma_dxm; initial 0; CHEBI:4470; NCIT:C62022
- dextromethorphan (rest) [re plasma]: symbol Cre_plasma_dxm; initial 0; CHEBI:4470; NCIT:C62022
- dextromethorphan (forearm) [fo plasma]: symbol Cfo_plasma_dxm; initial 0; CHEBI:4470; NCIT:C62022
- dextromethorphan (arterial blood) [arterial blood]: symbol Car_dxm; initial 0; CHEBI:4470; NCIT:C62022
- dextromethorphan (venous blood) [venous blood]: symbol Cve_dxm; initial 0; CHEBI:4470; NCIT:C62022
- dextromethorphan (portal vein) [portal plasma]: symbol Cpo_dxm; initial 0; CHEBI:4470; NCIT:C62022
- dextromethorphan (hepatic vein) [hepatic venous plasma]: symbol Chv_dxm; initial 0; CHEBI:4470; NCIT:C62022
- dextromethorphan (rest vein) [rest venous plasma]: symbol Crev_dxm; initial 0; CHEBI:4470; NCIT:C62022
- dextromethorphan (kidney vein) [kidney venous plasma]: symbol Ckiv_dxm; initial 0; CHEBI:4470; NCIT:C62022
- dextromethorphan (forearm vein) [forearm venous plasma]: symbol Cfov_dxm; initial 0; CHEBI:4470; NCIT:C62022
- dextromethorphan (gut) [gu tissue]: symbol Cgu_dxm; initial 0; CHEBI:4470; NCIT:C62022
- dextromethorphan (kidney) [ki tissue]: symbol Cki_dxm; initial 0; CHEBI:4470; NCIT:C62022
- dextromethorphan (liver) [li tissue]: symbol Cli_dxm; initial 0; CHEBI:4470; NCIT:C62022
- dextromethorphan (lung) [lu tissue]: symbol Clu_dxm; initial 0; CHEBI:4470; NCIT:C62022
- dextromethorphan (pancreas) [pa tissue]: symbol Cpa_dxm; initial 0; CHEBI:4470; NCIT:C62022
- dextromethorphan (spleen) [sp tissue]: symbol Csp_dxm; initial 0; CHEBI:4470; NCIT:C62022
- dextromethorphan (rest) [re tissue]: symbol Cre_dxm; initial 0; CHEBI:4470; NCIT:C62022
- dextromethorphan (forearm) [fo tissue]: symbol Cfo_dxm; initial 0; CHEBI:4470; NCIT:C62022
- dextromethorphan (urine) [urine]: symbol Aurine_dxm; initial 0; CHEBI:4470; NCIT:C62022
- dextromethorphan (stomach) [stomach]: symbol Astomach_dxm; initial 0; fixed; CHEBI:4470; NCIT:C62022
- dextromethorphan (feces) [feces]: symbol Afeces_dxm; initial 0; CHEBI:4470; NCIT:C62022
- dextorphan (gut) [gu plasma]: symbol Cgu_plasma_dxo; initial 0; CHEBI:29133; NCIT:C171857
- dextorphan (kidney) [ki plasma]: symbol Cki_plasma_dxo; initial 0; CHEBI:29133; NCIT:C171857
- dextorphan (liver) [li plasma]: symbol Cli_plasma_dxo; initial 0; CHEBI:29133; NCIT:C171857
- dextorphan (lung) [lu plasma]: symbol Clu_plasma_dxo; initial 0; CHEBI:29133; NCIT:C171857
- dextorphan (pancreas) [pa plasma]: symbol Cpa_plasma_dxo; initial 0; CHEBI:29133; NCIT:C171857
- dextorphan (spleen) [sp plasma]: symbol Csp_plasma_dxo; initial 0; CHEBI:29133; NCIT:C171857
- dextorphan (rest) [re plasma]: symbol Cre_plasma_dxo; initial 0; CHEBI:29133; NCIT:C171857
- dextorphan (forearm) [fo plasma]: symbol Cfo_plasma_dxo; initial 0; CHEBI:29133; NCIT:C171857
- dextorphan (arterial blood) [arterial blood]: symbol Car_dxo; initial 0; CHEBI:29133; NCIT:C171857
- dextorphan (venous blood) [venous blood]: symbol Cve_dxo; initial 0; CHEBI:29133; NCIT:C171857
- dextorphan (portal vein) [portal plasma]: symbol Cpo_dxo; initial 0; CHEBI:29133; NCIT:C171857
- dextorphan (hepatic vein) [hepatic venous plasma]: symbol Chv_dxo; initial 0; CHEBI:29133; NCIT:C171857
- dextorphan (rest vein) [rest venous plasma]: symbol Crev_dxo; initial 0; CHEBI:29133; NCIT:C171857
- dextorphan (kidney vein) [kidney venous plasma]: symbol Ckiv_dxo; initial 0; CHEBI:29133; NCIT:C171857
- dextorphan (forearm vein) [forearm venous plasma]: symbol Cfov_dxo; initial 0; CHEBI:29133; NCIT:C171857
- dextorphan (gut) [gu tissue]: symbol Cgu_dxo; initial 0; CHEBI:29133; NCIT:C171857
- dextorphan (kidney) [ki tissue]: symbol Cki_dxo; initial 0; CHEBI:29133; NCIT:C171857
- dextorphan (liver) [li tissue]: symbol Cli_dxo; initial 0; CHEBI:29133; NCIT:C171857
- dextorphan (lung) [lu tissue]: symbol Clu_dxo; initial 0; CHEBI:29133; NCIT:C171857
- dextorphan (pancreas) [pa tissue]: symbol Cpa_dxo; initial 0; CHEBI:29133; NCIT:C171857
- dextorphan (spleen) [sp tissue]: symbol Csp_dxo; initial 0; CHEBI:29133; NCIT:C171857
- dextorphan (rest) [re tissue]: symbol Cre_dxo; initial 0; CHEBI:29133; NCIT:C171857
- dextorphan (forearm) [fo tissue]: symbol Cfo_dxo; initial 0; CHEBI:29133; NCIT:C171857
- dextorphan (urine) [urine]: symbol Aurine_dxo; initial 0; CHEBI:29133; NCIT:C171857
- dextorphan glucuronide (gut) [gu plasma]: symbol Cgu_plasma_dxo_glu; initial 0; CHEBI:32645; PubChem 24883428
- dextorphan glucuronide (kidney) [ki plasma]: symbol Cki_plasma_dxo_glu; initial 0; CHEBI:32645; PubChem 24883428
- dextorphan glucuronide (liver) [li plasma]: symbol Cli_plasma_dxo_glu; initial 0; CHEBI:32645; PubChem 24883428
- dextorphan glucuronide (lung) [lu plasma]: symbol Clu_plasma_dxo_glu; initial 0; CHEBI:32645; PubChem 24883428
- dextorphan glucuronide (pancreas) [pa plasma]: symbol Cpa_plasma_dxo_glu; initial 0; CHEBI:32645; PubChem 24883428
- dextorphan glucuronide (spleen) [sp plasma]: symbol Csp_plasma_dxo_glu; initial 0; CHEBI:32645; PubChem 24883428
- dextorphan glucuronide (rest) [re plasma]: symbol Cre_plasma_dxo_glu; initial 0; CHEBI:32645; PubChem 24883428
- dextorphan glucuronide (forearm) [fo plasma]: symbol Cfo_plasma_dxo_glu; initial 0; CHEBI:32645; PubChem 24883428
- dextorphan glucuronide (arterial blood) [arterial blood]: symbol Car_dxo_glu; initial 0; CHEBI:32645; PubChem 24883428
- dextorphan glucuronide (venous blood) [venous blood]: symbol Cve_dxo_glu; initial 0; CHEBI:32645; PubChem 24883428
- dextorphan glucuronide (portal vein) [portal plasma]: symbol Cpo_dxo_glu; initial 0; CHEBI:32645; PubChem 24883428
- dextorphan glucuronide (hepatic vein) [hepatic venous plasma]: symbol Chv_dxo_glu; initial 0; CHEBI:32645; PubChem 24883428
- dextorphan glucuronide (rest vein) [rest venous plasma]: symbol Crev_dxo_glu; initial 0; CHEBI:32645; PubChem 24883428
- dextorphan glucuronide (kidney vein) [kidney venous plasma]: symbol Ckiv_dxo_glu; initial 0; CHEBI:32645; PubChem 24883428
- dextorphan glucuronide (forearm vein) [forearm venous plasma]: symbol Cfov_dxo_glu; initial 0; CHEBI:32645; PubChem 24883428
- dextorphan glucuronide (gut) [gu tissue]: symbol Cgu_dxo_glu; initial 0; CHEBI:32645; PubChem 24883428
- dextorphan glucuronide (kidney) [ki tissue]: symbol Cki_dxo_glu; initial 0; CHEBI:32645; PubChem 24883428
- dextorphan glucuronide (liver) [li tissue]: symbol Cli_dxo_glu; initial 0; CHEBI:32645; PubChem 24883428
- dextorphan glucuronide (lung) [lu tissue]: symbol Clu_dxo_glu; initial 0; CHEBI:32645; PubChem 24883428
- dextorphan glucuronide (pancreas) [pa tissue]: symbol Cpa_dxo_glu; initial 0; CHEBI:32645; PubChem 24883428
- dextorphan glucuronide (spleen) [sp tissue]: symbol Csp_dxo_glu; initial 0; CHEBI:32645; PubChem 24883428
- dextorphan glucuronide (rest) [re tissue]: symbol Cre_dxo_glu; initial 0; CHEBI:32645; PubChem 24883428
- dextorphan glucuronide (forearm) [fo tissue]: symbol Cfo_dxo_glu; initial 0; CHEBI:32645; PubChem 24883428
- dextorphan glucuronide (urine) [urine]: symbol Aurine_dxo_glu; initial 0; CHEBI:32645; PubChem 24883428
- dextromethorphan (gut lumen) [gut lumen]: symbol Cgulumen_dxm; initial 0
- quinidine (liver) [li tissue]: symbol LI__qui; initial 0; fixed; CHEBI:28593; NCIT:C793
- dextromethorphan metabolite (intestine) [gu tissue]: symbol GU__dxmmet; initial 0. used for tracking of amounts

Reactions
1. transport dextromethorphan: dextromethorphan (gut) [gu plasma] <=> dextromethorphan (gut) [gu tissue]
   rate = ftissue_dxm * (Cgu_plasma_dxm * Kp_dxm - Cgu_dxm)
2. transport dextromethorphan: dextromethorphan (kidney) [ki plasma] <=> dextromethorphan (kidney) [ki tissue]
   rate = ftissue_dxm * (Cki_plasma_dxm * Kp_dxm - Cki_dxm)
3. transport dextromethorphan: dextromethorphan (liver) [li plasma] <=> dextromethorphan (liver) [li tissue]
   rate = ftissue_dxm * (Cli_plasma_dxm * Kp_dxm - Cli_dxm)
4. transport dextromethorphan: dextromethorphan (lung) [lu plasma] <=> dextromethorphan (lung) [lu tissue]
   rate = ftissue_dxm * (Clu_plasma_dxm * Kp_dxm - Clu_dxm)
5. transport dextromethorphan: dextromethorphan (pancreas) [pa plasma] <=> dextromethorphan (pancreas) [pa tissue]
   rate = ftissue_dxm * (Cpa_plasma_dxm * Kp_dxm - Cpa_dxm)
6. transport dextromethorphan: dextromethorphan (spleen) [sp plasma] <=> dextromethorphan (spleen) [sp tissue]
   rate = ftissue_dxm * (Csp_plasma_dxm * Kp_dxm - Csp_dxm)
7. transport dextromethorphan: dextromethorphan (rest) [re plasma] <=> dextromethorphan (rest) [re tissue]
   rate = ftissue_dxm * (Cre_plasma_dxm * Kp_dxm - Cre_dxm)
8. transport dextromethorphan: dextromethorphan (forearm) [fo plasma] <=> dextromethorphan (forearm) [fo tissue]
   rate = ftissue_dxm * (Cfo_plasma_dxm * Kp_fo_dxm - Cfo_dxm)
9. iv dextromethorphan: (nothing) => dextromethorphan (venous blood) [venous blood]
   rate = Ki_dxm * IVDOSE_dxm / Mr_dxm
   NCIT:C38276
10. inflow gut dextromethorphan: dextromethorphan (arterial blood) [arterial blood] => dextromethorphan (gut) [gu plasma]
   rate = Qgu * Car_dxm
11. outflow gut dextromethorphan: dextromethorphan (gut) [gu plasma] => dextromethorphan (portal vein) [portal plasma]
   rate = Qgu * Cgu_plasma_dxm
12. inflow kidney dextromethorphan: dextromethorphan (arterial blood) [arterial blood] => dextromethorphan (kidney) [ki plasma]
   rate = Qki * Car_dxm
13. outflow kidney dextromethorphan: dextromethorphan (kidney) [ki plasma] => dextromethorphan (kidney vein) [kidney venous plasma]
   rate = Qki * Cki_plasma_dxm
14. outflow kidney vein dextromethorphan: dextromethorphan (kidney vein) [kidney venous plasma] => dextromethorphan (venous blood) [venous blood]
   rate = Qki * Ckiv_dxm
15. inflow liver dextromethorphan: dextromethorphan (arterial blood) [arterial blood] => dextromethorphan (liver) [li plasma]
   rate = Qha * Car_dxm
16. outflow po dextromethorphan: dextromethorphan (portal vein) [portal plasma] => dextromethorphan (liver) [li plasma]
   rate = Qpo * Cpo_dxm
17. outflow liver dextromethorphan: dextromethorphan (liver) [li plasma] => dextromethorphan (hepatic vein) [hepatic venous plasma]
   rate = Qh * Cli_plasma_dxm
18. outflow hepatic vein dextromethorphan: dextromethorphan (hepatic vein) [hepatic venous plasma] => dextromethorphan (venous blood) [venous blood]
   rate = Qh * Chv_dxm
19. inflow lung dextromethorphan: dextromethorphan (venous blood) [venous blood] => dextromethorphan (lung) [lu plasma]
   rate = Qlu * Cve_dxm
20. outflow lung dextromethorphan: dextromethorphan (lung) [lu plasma] => dextromethorphan (arterial blood) [arterial blood]
   rate = Qlu * Clu_plasma_dxm
21. inflow pancreas dextromethorphan: dextromethorphan (arterial blood) [arterial blood] => dextromethorphan (pancreas) [pa plasma]
   rate = Qpa * Car_dxm
22. outflow pancreas dextromethorphan: dextromethorphan (pancreas) [pa plasma] => dextromethorphan (portal vein) [portal plasma]
   rate = Qpa * Cpa_plasma_dxm
23. inflow spleen dextromethorphan: dextromethorphan (arterial blood) [arterial blood] => dextromethorphan (spleen) [sp plasma]
   rate = Qsp * Car_dxm
24. outflow spleen dextromethorphan: dextromethorphan (spleen) [sp plasma] => dextromethorphan (portal vein) [portal plasma]
   rate = Qsp * Csp_plasma_dxm
25. inflow rest dextromethorphan: dextromethorphan (arterial blood) [arterial blood] => dextromethorphan (rest) [re plasma]
   rate = Qre * Car_dxm
26. outflow rest dextromethorphan: dextromethorphan (rest) [re plasma] => dextromethorphan (rest vein) [rest venous plasma]
   rate = Qre * Cre_plasma_dxm
27. outflow rest vein dextromethorphan: dextromethorphan (rest vein) [rest venous plasma] => dextromethorphan (venous blood) [venous blood]
   rate = Qre * Crev_dxm
28. inflow forearm dextromethorphan: dextromethorphan (arterial blood) [arterial blood] => dextromethorphan (forearm) [fo plasma]
   rate = Car_dxm * Qfo * (1 - f_shunting_forearm)
29. outflow forearm dextromethorphan: dextromethorphan (forearm) [fo plasma] + dextromethorphan (arterial blood) [arterial blood] => dextromethorphan (forearm vein) [forearm venous plasma]
   rate = Qfo * (1 - f_shunting_forearm) * Cfo_plasma_dxm + Qfo * f_shunting_forearm * Car_dxm
30. outflow forearm vein dextromethorphan: dextromethorphan (forearm vein) [forearm venous plasma] => dextromethorphan (venous blood) [venous blood]
   rate = Qfo * Cfov_dxm
31. transport dextorphan: dextorphan (gut) [gu plasma] <=> dextorphan (gut) [gu tissue]
   rate = ftissue_dxo * (Cgu_plasma_dxo * Kp_dxo - Cgu_dxo)
32. transport dextorphan: dextorphan (kidney) [ki plasma] <=> dextorphan (kidney) [ki tissue]
   rate = ftissue_dxo * (Cki_plasma_dxo * Kp_dxo - Cki_dxo)
33. transport dextorphan: dextorphan (liver) [li plasma] <=> dextorphan (liver) [li tissue]
   rate = ftissue_dxo * (Cli_plasma_dxo * Kp_dxo - Cli_dxo)
34. transport dextorphan: dextorphan (lung) [lu plasma] <=> dextorphan (lung) [lu tissue]
   rate = ftissue_dxo * (Clu_plasma_dxo * Kp_dxo - Clu_dxo)
35. transport dextorphan: dextorphan (pancreas) [pa plasma] <=> dextorphan (pancreas) [pa tissue]
   rate = ftissue_dxo * (Cpa_plasma_dxo * Kp_dxo - Cpa_dxo)
36. transport dextorphan: dextorphan (spleen) [sp plasma] <=> dextorphan (spleen) [sp tissue]
   rate = ftissue_dxo * (Csp_plasma_dxo * Kp_dxo - Csp_dxo)
37. transport dextorphan: dextorphan (rest) [re plasma] <=> dextorphan (rest) [re tissue]
   rate = ftissue_dxo * (Cre_plasma_dxo * Kp_dxo - Cre_dxo)
38. transport dextorphan: dextorphan (forearm) [fo plasma] <=> dextorphan (forearm) [fo tissue]
   rate = ftissue_dxo * (Cfo_plasma_dxo * Kp_dxo - Cfo_dxo)
39. inflow gut dextorphan: dextorphan (arterial blood) [arterial blood] => dextorphan (gut) [gu plasma]
   rate = Qgu * Car_dxo
40. outflow gut dextorphan: dextorphan (gut) [gu plasma] => dextorphan (portal vein) [portal plasma]
   rate = Qgu * Cgu_plasma_dxo
41. inflow kidney dextorphan: dextorphan (arterial blood) [arterial blood] => dextorphan (kidney) [ki plasma]
   rate = Qki * Car_dxo
42. outflow kidney dextorphan: dextorphan (kidney) [ki plasma] => dextorphan (kidney vein) [kidney venous plasma]
   rate = Qki * Cki_plasma_dxo
43. outflow kidney vein dextorphan: dextorphan (kidney vein) [kidney venous plasma] => dextorphan (venous blood) [venous blood]
   rate = Qki * Ckiv_dxo
44. inflow liver dextorphan: dextorphan (arterial blood) [arterial blood] => dextorphan (liver) [li plasma]
   rate = Qha * Car_dxo
45. outflow po dextorphan: dextorphan (portal vein) [portal plasma] => dextorphan (liver) [li plasma]
   rate = Qpo * Cpo_dxo
46. outflow liver dextorphan: dextorphan (liver) [li plasma] => dextorphan (hepatic vein) [hepatic venous plasma]
   rate = Qh * Cli_plasma_dxo
47. outflow hepatic vein dextorphan: dextorphan (hepatic vein) [hepatic venous plasma] => dextorphan (venous blood) [venous blood]
   rate = Qh * Chv_dxo
48. inflow lung dextorphan: dextorphan (venous blood) [venous blood] => dextorphan (lung) [lu plasma]
   rate = Qlu * Cve_dxo
49. outflow lung dextorphan: dextorphan (lung) [lu plasma] => dextorphan (arterial blood) [arterial blood]
   rate = Qlu * Clu_plasma_dxo
50. inflow pancreas dextorphan: dextorphan (arterial blood) [arterial blood] => dextorphan (pancreas) [pa plasma]
   rate = Qpa * Car_dxo
51. outflow pancreas dextorphan: dextorphan (pancreas) [pa plasma] => dextorphan (portal vein) [portal plasma]
   rate = Qpa * Cpa_plasma_dxo
52. inflow spleen dextorphan: dextorphan (arterial blood) [arterial blood] => dextorphan (spleen) [sp plasma]
   rate = Qsp * Car_dxo
53. outflow spleen dextorphan: dextorphan (spleen) [sp plasma] => dextorphan (portal vein) [portal plasma]
   rate = Qsp * Csp_plasma_dxo
54. inflow rest dextorphan: dextorphan (arterial blood) [arterial blood] => dextorphan (rest) [re plasma]
   rate = Qre * Car_dxo
55. outflow rest dextorphan: dextorphan (rest) [re plasma] => dextorphan (rest vein) [rest venous plasma]
   rate = Qre * Cre_plasma_dxo
56. outflow rest vein dextorphan: dextorphan (rest vein) [rest venous plasma] => dextorphan (venous blood) [venous blood]
   rate = Qre * Crev_dxo
57. inflow forearm dextorphan: dextorphan (arterial blood) [arterial blood] => dextorphan (forearm) [fo plasma]
   rate = Car_dxo * Qfo * (1 - f_shunting_forearm)
58. outflow forearm dextorphan: dextorphan (forearm) [fo plasma] + dextorphan (arterial blood) [arterial blood] => dextorphan (forearm vein) [forearm venous plasma]
   rate = Qfo * (1 - f_shunting_forearm) * Cfo_plasma_dxo + Qfo * f_shunting_forearm * Car_dxo
59. outflow forearm vein dextorphan: dextorphan (forearm vein) [forearm venous plasma] => dextorphan (venous blood) [venous blood]
   rate = Qfo * Cfov_dxo
60. transport dextorphan glucuronide: dextorphan glucuronide (gut) [gu plasma] <=> dextorphan glucuronide (gut) [gu tissue]
   rate = ftissue_dxo_glu * (Cgu_plasma_dxo_glu * Kp_dxo_glu - Cgu_dxo_glu)
61. transport dextorphan glucuronide: dextorphan glucuronide (kidney) [ki plasma] <=> dextorphan glucuronide (kidney) [ki tissue]
   rate = ftissue_dxo_glu * (Cki_plasma_dxo_glu * Kp_dxo_glu - Cki_dxo_glu)
62. transport dextorphan glucuronide: dextorphan glucuronide (liver) [li plasma] <=> dextorphan glucuronide (liver) [li tissue]
   rate = ftissue_dxo_glu * (Cli_plasma_dxo_glu * Kp_dxo_glu - Cli_dxo_glu)
63. transport dextorphan glucuronide: dextorphan glucuronide (lung) [lu plasma] <=> dextorphan glucuronide (lung) [lu tissue]
   rate = ftissue_dxo_glu * (Clu_plasma_dxo_glu * Kp_dxo_glu - Clu_dxo_glu)
64. transport dextorphan glucuronide: dextorphan glucuronide (pancreas) [pa plasma] <=> dextorphan glucuronide (pancreas) [pa tissue]
   rate = ftissue_dxo_glu * (Cpa_plasma_dxo_glu * Kp_dxo_glu - Cpa_dxo_glu)
65. transport dextorphan glucuronide: dextorphan glucuronide (spleen) [sp plasma] <=> dextorphan glucuronide (spleen) [sp tissue]
   rate = ftissue_dxo_glu * (Csp_plasma_dxo_glu * Kp_dxo_glu - Csp_dxo_glu)
66. transport dextorphan glucuronide: dextorphan glucuronide (rest) [re plasma] <=> dextorphan glucuronide (rest) [re tissue]
   rate = ftissue_dxo_glu * (Cre_plasma_dxo_glu * Kp_dxo_glu - Cre_dxo_glu)
67. transport dextorphan glucuronide: dextorphan glucuronide (forearm) [fo plasma] <=> dextorphan glucuronide (forearm) [fo tissue]
   rate = ftissue_dxo_glu * (Cfo_plasma_dxo_glu * Kp_dxo_glu - Cfo_dxo_glu)
68. inflow gut dextorphan glucuronide: dextorphan glucuronide (arterial blood) [arterial blood] => dextorphan glucuronide (gut) [gu plasma]
   rate = Qgu * Car_dxo_glu
69. outflow gut dextorphan glucuronide: dextorphan glucuronide (gut) [gu plasma] => dextorphan glucuronide (portal vein) [portal plasma]
   rate = Qgu * Cgu_plasma_dxo_glu
70. inflow kidney dextorphan glucuronide: dextorphan glucuronide (arterial blood) [arterial blood] => dextorphan glucuronide (kidney) [ki plasma]
   rate = Qki * Car_dxo_glu
71. outflow kidney dextorphan glucuronide: dextorphan glucuronide (kidney) [ki plasma] => dextorphan glucuronide (kidney vein) [kidney venous plasma]
   rate = Qki * Cki_plasma_dxo_glu
72. outflow kidney vein dextorphan glucuronide: dextorphan glucuronide (kidney vein) [kidney venous plasma] => dextorphan glucuronide (venous blood) [venous blood]
   rate = Qki * Ckiv_dxo_glu
73. inflow liver dextorphan glucuronide: dextorphan glucuronide (arterial blood) [arterial blood] => dextorphan glucuronide (liver) [li plasma]
   rate = Qha * Car_dxo_glu
74. outflow po dextorphan glucuronide: dextorphan glucuronide (portal vein) [portal plasma] => dextorphan glucuronide (liver) [li plasma]
   rate = Qpo * Cpo_dxo_glu
75. outflow liver dextorphan glucuronide: dextorphan glucuronide (liver) [li plasma] => dextorphan glucuronide (hepatic vein) [hepatic venous plasma]
   rate = Qh * Cli_plasma_dxo_glu
76. outflow hepatic vein dextorphan glucuronide: dextorphan glucuronide (hepatic vein) [hepatic venous plasma] => dextorphan glucuronide (venous blood) [venous blood]
   rate = Qh * Chv_dxo_glu
77. inflow lung dextorphan glucuronide: dextorphan glucuronide (venous blood) [venous blood] => dextorphan glucuronide (lung) [lu plasma]
   rate = Qlu * Cve_dxo_glu
78. outflow lung dextorphan glucuronide: dextorphan glucuronide (lung) [lu plasma] => dextorphan glucuronide (arterial blood) [arterial blood]
   rate = Qlu * Clu_plasma_dxo_glu
79. inflow pancreas dextorphan glucuronide: dextorphan glucuronide (arterial blood) [arterial blood] => dextorphan glucuronide (pancreas) [pa plasma]
   rate = Qpa * Car_dxo_glu
80. outflow pancreas dextorphan glucuronide: dextorphan glucuronide (pancreas) [pa plasma] => dextorphan glucuronide (portal vein) [portal plasma]
   rate = Qpa * Cpa_plasma_dxo_glu
81. inflow spleen dextorphan glucuronide: dextorphan glucuronide (arterial blood) [arterial blood] => dextorphan glucuronide (spleen) [sp plasma]
   rate = Qsp * Car_dxo_glu
82. outflow spleen dextorphan glucuronide: dextorphan glucuronide (spleen) [sp plasma] => dextorphan glucuronide (portal vein) [portal plasma]
   rate = Qsp * Csp_plasma_dxo_glu
83. inflow rest dextorphan glucuronide: dextorphan glucuronide (arterial blood) [arterial blood] => dextorphan glucuronide (rest) [re plasma]
   rate = Qre * Car_dxo_glu
84. outflow rest dextorphan glucuronide: dextorphan glucuronide (rest) [re plasma] => dextorphan glucuronide (rest vein) [rest venous plasma]
   rate = Qre * Cre_plasma_dxo_glu
85. outflow rest vein dextorphan glucuronide: dextorphan glucuronide (rest vein) [rest venous plasma] => dextorphan glucuronide (venous blood) [venous blood]
   rate = Qre * Crev_dxo_glu
86. inflow forearm dextorphan glucuronide: dextorphan glucuronide (arterial blood) [arterial blood] => dextorphan glucuronide (forearm) [fo plasma]
   rate = Car_dxo_glu * Qfo * (1 - f_shunting_forearm)
87. outflow forearm dextorphan glucuronide: dextorphan glucuronide (forearm) [fo plasma] + dextorphan glucuronide (arterial blood) [arterial blood] => dextorphan glucuronide (forearm vein) [forearm venous plasma]
   rate = Qfo * (1 - f_shunting_forearm) * Cfo_plasma_dxo_glu + Qfo * f_shunting_forearm * Car_dxo_glu
88. outflow forearm vein dextorphan glucuronide: dextorphan glucuronide (forearm vein) [forearm venous plasma] => dextorphan glucuronide (venous blood) [venous blood]
   rate = Qfo * Cfov_dxo_glu
89. dissolution dextromethorphan: dextromethorphan (stomach) [stomach] => dextromethorphan (gut lumen) [gut lumen]
   rate = Ka_dis_dxm / 60 * PODOSE_dxm / Mr_dxm
90. DXM urinary excretion: dextromethorphan (kidney) [ki tissue] => dextromethorphan (urine) [urine]
   rate = KI__DXMEX_k * Vki_tissue * Cki_dxm
91. DXO urinary excretion: dextorphan (kidney) [ki tissue] => dextorphan (urine) [urine]
   rate = KI__DXOEX_k * Vki_tissue * Cki_dxo
92. DXO glucuronide urinary excretion: dextorphan glucuronide (kidney) [ki tissue] => dextorphan glucuronide (urine) [urine]
   rate = KI__DXOGLUEX_k * Vki_tissue * Cki_dxo_glu
93. DXM CYP2D6 (biochemical reaction): dextromethorphan (liver) [li tissue] => dextorphan (liver) [li tissue]
   modifier: quinidine (liver) [li tissue]
   rate = LI__DXMCYP2D6_Vmax * Vli_tissue * LI__cyp2d6_activity * Cli_dxm / ((1 + LI__qui / LI__DXMCYP2D6_Ki_qui) * LI__f_DXMCYP2D6_Km * LI__cyp2d6_activity^LI__lambda_1 * LI__DXMCYP2D6_Km + Cli_dxm)
   Complex reaction kinetics by CYP2D6. Reaction kinetics contains competitive inhibition by quinidine, is affected by CYP2D6 activity score.